Novel representative therapeutic targets for SCLC
Advancement Opportunities and Endeavor of Innovative Targeted Therapies for Small Cell Lung Cancer. Wei Ouyang, et al. Int J Biol Sci. 2025;21(3). PMC11781172, F1

Overview of novel representative therapeutic targets for SCLC. Schematic diagram describes potential therapeutic targets to treat SCLC. including SCLC DLL3-specific antigens involved in ligands of NOTCH signaling pathway. BCL-2 family proteins that mediate apoptosis. Cell cycle and DNA damage repair pathways, PARP poly (ADP) -ribose polymerase, AURKA Aurora A kinase. Immune checkpoint molecules, PD-1, PD-L1, CTLA-4, TIGIT and LAG3

Candidate Homo sapiens genes, from OCR of the figure and alias matching: TIGIT, LAG3, AURKA, DLL3, CD47
